Bone morphogenesis enabled by sp7 and ctsk Drer
GO-CAM causal activity model. Organism: Danio rerio.
Gene products: ctsk, sp7

Activities:
1. activity of sp7 [mutant phenotype: PMID 34465741]
   is causally upstream of or within bone morphogenesis [mutant phenotype: PMID 34465741]

2. activity of ctsk [mutant phenotype: PMID 34465741]
   is causally upstream of or within bone morphogenesis [mutant phenotype: PMID 34465741]
Other statements:
- bone morphogenesis
- molecular_function
- sp7